Organism: Yersinia pestis bv. Antiqua (strain Antiqua)

Member: Bifunctional protein FolD, gene folD (YPA_2565), UniProt Q1C4U4, EC 1.5.1.5, 3.5.4.9
  (6R)-5,10-methylene-5,6,7,8-tetrahydrofolate + NADP(+) = (6R)-5,10-methenyltetrahydrofolate + NADPH [RHEA:22812]
  (6R)-5,10-methenyltetrahydrofolate + H2O = (6R)-10-formyltetrahydrofolate + H(+) [RHEA:23700]
  Function: Catalyzes the oxidation of 5,10-methylenetetrahydrofolate to 5,10-methenyltetrahydrofolate and then the hydrolysis of 5,10-methenyltetrahydrofolate to 10-formyltetrahydrofolate.
  Evidence for the pathway: by sequence model
Member: Serine hydroxymethyltransferase, gene glyA (YPA_2347), UniProt Q1C5G0, EC 2.1.2.1
  (6R)-5,10-methylene-5,6,7,8-tetrahydrofolate + glycine + H2O = (6S)-5,6,7,8-tetrahydrofolate + L-serine [RHEA:15481]
  Cofactors: pyridoxal 5'-phosphate
  Location: Cytoplasm
  Function: Catalyzes the reversible interconversion of serine and glycine with tetrahydrofolate (THF) serving as the one-carbon carrier. This reaction serves as the major source of one-carbon groups required for the biosynthesis of purines, thymidylate, methionine, and other important biomolecules. Also exhibits THF-independent aldolase activity toward beta-hydroxyamino acids, producing glycine and aldehydes, via a retro-aldol mechanism.
  Evidence for the pathway: by sequence model

Pathway: tetrahydrofolate interconversion (one-carbon metabolism) in Yersinia pestis bv. Antiqua (strain Antiqua).
